Automatic matches of the figure's words to Homo sapiens gene names (unchecked): CD47, SRC, VAV2, CDC42

Caption: Model for the promotion of neuronal development by CD47. The activation by CD47 of an Src family kinase may result in the tyrosine phosphorylation of Vav2 and FRG, the consequent activation of Rac and Cdc42, and the promotion of neurite formation and branching. Src, Vav2, and FRG may also act in parallel at the signaling downstream of CD47. Interaction of SHPS-1 with CD47 promotes the formation of dendritic filopodia and spines possibly through a different signaling pathway involving Cdc42 (dotted green lines), although the mechanism of such an effect is unknown.
Paper: CD47 Promotes Neuronal Development through Src- and FRG/Vav2-Mediated Activation of Rac and Cdc42. Takaaki Murata, et al. J Neurosci. 2006 Nov 29;26(48):12397-12407. PMC6674889, F9
Pathway figure: The promotion of neuronal development by CD47
